# UDP-N-acetylglucosamine kinase
EC 2.7.1.176
Class: Transferases > Transferring phosphorus-containing groups > Phosphotransferases with an alcohol group as acceptor
Systematic name: ATP:UDP-N-acetyl-alpha-D-glucosamine 3'-phosphotransferase
Also called: UNAG kinase; zeta toxin; toxin PezT; ATP:UDP-N-acetyl-D-glucosamine 3'-phosphotransferase

Reaction
- ATP + UDP-N-acetyl-alpha-D-glucosamine = ADP + UDP-N-acetyl-alpha-D-glucosamine 3'-phosphate

Reactions in KEGG
- ATP + UDP-N-acetyl-alpha-D-glucosamine <=> ADP + UDP-N-acetyl-alpha-D-glucosamine 3'-phosphate (R09946)

Substrates
- ATP; UDP-N-acetyl-alpha-D-glucosamine

Products
- ADP; UDP-N-acetyl-alpha-D-glucosamine 3'-phosphate

Comment
- Toxic component of a toxin-antitoxin (TA) module. The phosphorylation of UDP-N-acetyl-D-glucosamine results in the inhibition of EC 2.5.1.7, UDP-N-acetylglucosamine 1-carboxyvinyltransferase, the first committed step in cell wall synthesis, which is then blocked. The activity of this enzyme is inhibited when the enzyme binds to the cognate epsilon antitoxin.

Orthologs
- UDP-N-acetylglucosamine kinase (pezT, K16214)

History
- EC 2.7.1.176 created 2012

References
- Khoo SK et al. Molecular and structural characterization of the PezAT chromosomal toxin-antitoxin system of the human pathogen Streptococcus pneumoniae. J Biol Chem 282:19606-18 (2007) PMID:17488720
- Mutschler H et al. A novel mechanism of programmed cell death in bacteria by toxin-antitoxin systems corrupts peptidoglycan synthesis. PLoS Biol 9:e1001033 (2011) PMID:21445328
